PRSS33 (Homo sapiens): relations recorded in Comparative Toxicogenomics Database

PRSS33 is affected by Arsenic [PMID 36861143]; benzo[a]pyrene [PMID 27901495]; entinostat [PMID 27188386]; ethylparaben [PMID 37690743]; ozone [PMID 35430440]; valproic acid [PMID 29154799].